Caption: Modulation of STATs signaling pathways by herbal-derived single compounds in alleviating AP. Most compounds exert protective effects primarily through inhibition of the STAT3 pathway, while a subset acts via STAT1 modulation. In terms of STAT3 regulation, the majority of monomers act through the JAK2/STAT3 or MAPK/ERK/STAT3 pathways. Rhein reduces pancreatic injury by directly inhibiting phosphorylation of molecules in the JAK2/STAT3 pathway. Baicalein and baicalin act by suppressing upstream regulators B7H4 and MAPK, thereby modulating the JAK2/STAT3 cascade. In contrast, glycyrrhizin alleviates AP by inhibiting phosphorylation along the MAPK/ERK/STAT3/AKT axis. Similarly, escin sodium exerts protective effects by suppressing ERK/STAT3 pathway. Direct STAT3-targeting compounds include luteolin, daphnetin, and colchicine. At the STAT1 level, honokiol reduces AP by inhibiting JAK/STAT1 phosphorylation, while kinsenoside protects against AP by binding TLR4 and downregulating p-STAT1. These regulatory mechanisms provide potential therapeutic targets for AP. Standard arrows denote positive regulation (upregulation/activation) and T-shaped lines denote negative regulation (downregulation/inhibition). Abbreviations: AKT, protein kinase B; AP, acute pancreatitis; B7H4, B7 homolog 4; ERK, extracellular signal-regulated kinase; JAK, janus kinase; MAPK, mitogen-activated protein kinase; PPAR-γ, peroxisome proliferator-activated receptor gamma; Ser, serine; SOCS3, suppressor of cytokine signaling 3; STAT, signal transducer and activator of transcription; TLR4, toll-like receptor 4
Paper: STATs Signaling Pathways in Acute Pancreatitis: Mechanisms and Regulation. Yang Peng, et al. Int J Med Sci. 2026;23(5). PMC13133885, F3
Pathway figure: STATs signaling pathways by herbal-derived single compounds in alleviating AP
